Reaction: H(+) (MNXM1) [side 1] + ADP (MNXM40333) [side 1] + 14,15-epoxy-(5Z,8Z,11Z)-eicosatrienoate (MNXM6053) [side 2] + phosphate (MNXM9) [side 1] = ATP (MNXM3) [side 1] + 14,15-epoxy-(5Z,8Z,11Z)-eicosatrienoate (MNXM6053) [side 1] + H2O (WATER) [side 1]
Mass and charge balanced. Transport between compartments.
Compounds:
- H(+) (MNXM1; mnx:PROTON), H, charge 1, SMILES [H+]
- ADP (MNXM40333; chebi:456216), C10H12N5O10P2, charge -3, SMILES NC1=NC=NC2=C1N=CN2[C@@H]1O[C@H](COP(=O)([O-])OP(=O)([O-])[O-])[C@@H](O)[C@H]1O
- 14,15-epoxy-(5Z,8Z,11Z)-eicosatrienoate (MNXM6053; chebi:84024), C20H31O3, charge -1, SMILES CCCCCC1OC1C/C=C\C/C=C\C/C=C\CCCC(=O)[O-]
- phosphate (MNXM9; chebi:43474), HO4P, charge -2, SMILES [H]OP(=O)([O-])[O-]
- ATP (MNXM3; chebi:30616), C10H12N5O13P3, charge -4, SMILES NC1=NC=NC2=C1N=CN2[C@@H]1O[C@H](COP(=O)([O-])OP(=O)([O-])OP(=O)([O-])[O-])[C@@H](O)[C@H]1O
- H2O (WATER; mnx:WATER), H2O, charge 0, SMILES [H]O[H]

The same reaction in each source database:
- BiGG: ADP C10H12N5O10P2 [cytosol] + H+ [cytosol] + Phosphate [cytosol] + 14,15-EET [extracellular] = ATP C10H12N5O13P3 [cytosol] + H2O H2O [cytosol] + 14,15-EET [cytosol]

Names: Transport of 14, 15-EET, Active Transport

Source identifiers: BiGG C14771ATP
MetaNetX MNXR154993
